EC 2.7.1.2: glucokinase (BRENDA) (part 3 of 3)
Reaction: ATP + D-glucose = ADP + D-glucose 6-phosphate

Protein in Lysinibacillus sphaericus C3-41: glck (A0SZU9) [Han 2007]
Substrates and products in Lysinibacillus sphaericus C3-41: ATP + D-fructose -> ADP + D-fructose 6-phosphate [Han 2007]; ATP + D-glucose -> ADP + D-glucose 6-phosphate [Han 2007]; ATP + D-mannose -> ADP + D-mannose 6-phosphate [Han 2007]
KM in Lysinibacillus sphaericus C3-41: 0.31 mM for D-glucose (pH 9.0, 30°C) [Han 2007]; 0.52 mM for ATP (pH 9.0, 30°C) [Han 2007]
Specific activity in Lysinibacillus sphaericus C3-41: 0.786 µmol/min/mg (substrate: D-fructose) [Han 2007]; 0.941 µmol/min/mg (subatrste: D-mannose) [Han 2007]; 1.95 µmol/min/mg (substrate: D-glucose) [Han 2007]
Cloning in Lysinibacillus sphaericus C3-41: glcK open reading frame is cloned from Bacillus sphaericus strain C3-41 and then expressed in Escherichia coli [Han 2007]
Purification in Lysinibacillus sphaericus C3-41: recombinant [Han 2007]

Protein in Streptomyces griseus: glkA (B1VZT1) [Miyazono 2011, Miyazono 2012]
Substrates and products in Streptomyces griseus: ATP + D-glucose -> ADP + D-glucose 6-phosphate [Miyazono 2012]
Subunits in Streptomyces griseus: tetramer (SgGlkA is divided into a small alpha/beta domain and a large alpha + beta domain, and it forms a dimer-of-dimer tetrameric configuration) [Miyazono 2012]
pH optimum in Streptomyces griseus: 8 (assay at) [Miyazono 2012]
Temperature optimum in Streptomyces griseus: 37 °C (assay at) [Miyazono 2012]
Crystal structure in Streptomyces griseus: crystallized using the sitting-drop vapour-diffusion method. A crystal of SgGlkA in complex with glucose is obtained and diffracted X-rays to 1.84 A resolution [Miyazono 2011]; crystal structures of apo-SgGlkA, SgGlkA in complex with glucose, and SgGlkA in complex with glucose and adenylyl imidodiphosphate (AMPPNP) are reported. SgGlkA is divided into a small alpha/beta domain and a large alpha + beta domain, and it forms a dimer-of-dimer tetrameric configuration [Miyazono 2012]
Cloning in Streptomyces griseus: expressed in Escherichia coli as a His-tagged fusion protein [Miyazono 2011]
Purification in Streptomyces griseus: using Ni-NTA chromatography [Miyazono 2011]
Names used in Streptomyces griseus: SgGlkA [Miyazono 2011, Miyazono 2012]

Protein in Leishmania braziliensis: LBRM_35_2550 (A4HPA0) [Buechner 2019]
Natural substrates and products in Leishmania braziliensis: ATP + D-glucose -> ADP + D-glucose 6-phosphate [Buechner 2019]
Inhibitors (-) in Leishmania braziliensis: hydroxyphenyloxopropyl glucosamine (competitive inhibition) [Buechner 2019]
Ki in Leishmania braziliensis: 0.0569 mM for hydroxyphenyloxopropyl glucosamine (pH and temperature not specified in the publication) [Buechner 2019]
KM in Leishmania braziliensis: 0.338 mM for ATP (pH and temperature not specified in the publication) [Buechner 2019]; 6.61 mM for D-glucose (pH and temperature not specified in the publication) [Buechner 2019]
Function in Leishmania braziliensis: drug target (glucokinase from pathogenic protozoa of the genus Leishmania is a potential drug target for the chemotherapeutic treatment against leishmaniasis because this enzyme is located at a nodal point between two critically important metabolic pathways, glycolysis and the pentose phosphate pathway) [Buechner 2019]; metabolism (the enzyme is located at a nodal point between two critically important metabolic pathways, glycolysis and the pentose phosphate pathway) [Buechner 2019]
Subunits in Leishmania braziliensis: homodimer (each subunit (both in open conformations) includes the typical small and large domains) [Buechner 2019]
Crystal structure in Leishmania braziliensis: 1.85 A resolution X-ray crystal structure of the apo form [Buechner 2019]

Protein in Synechocystis sp.: strain PCC 6803, gene sll0593 [Lee 2005]
Natural substrates and products in Synechocystis sp.: ATP + D-glucose -> ADP + D-glucose 6-phosphate [Lee 2005]
Cofactors in Synechocystis sp.: ATP [Lee 2005]
Metals and ions in Synechocystis sp.: KCl (at 20 mM) [Lee 2005]; Mg2+ (at 4 mM MgCl2) [Lee 2005]
Variants in Synechocystis sp.: construction of gene sll0593 deletion mutant, does not respond to glucose level in the growth medium, M1 and M2 show reduced activity in glucose growth medium, overview [Lee 2005]
pH optimum in Synechocystis sp.: 7.8 (assay at) [Lee 2005]
Temperature optimum in Synechocystis sp.: 37 °C (assay at) [Lee 2005]
Cloning in Synechocystis sp.: gene sll0593, DNA and amino acid sequence determination [Lee 2005]

Protein in Botrytis cinerea: glk (A1Z0M6) [Rui 2007]
Natural substrates and products in Botrytis cinerea: hexokinase, Hxk1, but not the glucokinase, Glk1, is required for normal growth and sugar metabolism, and for pathogenicity on fruits [Rui 2007]
Substrates and products in Botrytis cinerea: D-glucose + ATP -> ADP + D-glucose 6-phosphate [Rui 2007]
Inhibitors (-) in Botrytis cinerea: trehalose 6-phosphate [Rui 2007]
KM in Botrytis cinerea: 0.048 mM for D-glucose [Rui 2007]
Cloning in Botrytis cinerea: expression in Saccharomyces cerevisiae [Rui 2007]
Names used in Botrytis cinerea: Glk1 [Rui 2007]

Protein in Paracoccus versutus A2: A2 [Klein 1986]
Natural substrates and products in Paracoccus versutus A2: ATP + D-glucose -> ADP + D-glucose 6-phosphate [Klein 1986]
Substrates and products in Paracoccus versutus A2: ATP + D-glucose -> ADP + D-glucose 6-phosphate (ATP is the most efficient phosphoryl donor) [Klein 1986]; CTP + D-glucose -> CDP + D-glucose 6-phosphate [Klein 1986]; ITP + D-glucose -> IDP + D-glucose 6-phosphate (30% of the activity with ATP) [Klein 1986]; less than 10% of the activity with ATP: TTP [Klein 1986]

Protein in Caldanaerobacter subterraneus subsp. tengcongensis DSM 15242: NagC (Q8RDE9) [Qian 2013]
Substrates and products in Caldanaerobacter subterraneus subsp. tengcongensis DSM 15242: ATP + D-fructose -> ADP + D-fructose 6-phosphate (3% of the velocity with D-glucose) [Qian 2013]; ATP + D-glucose -> ADP + D-glucose 6-phosphate [Qian 2013]; ATP + D-mannose -> ADP + D-mannose 6-phosphate (99% of the velocity with D-glucose) [Qian 2013]; CTP + D-glucose -> CDP + D-glucose 6-phosphate (38% of the velocity with ATP) [Qian 2013]; no substrate: N-acetyl-D-glucosamine, D-galactose [Qian 2013]

Protein in Pyrobaculum calidifontis JCM 11548: Pcal_1032 (A3MUZ0) [Bibi 2018]
Natural substrates and products in Pyrobaculum calidifontis JCM 11548: ATP + D-glucose -> ADP + D-glucose 6-phosphate [Bibi 2018]
Substrates and products in Pyrobaculum calidifontis JCM 11548: ATP + D-fructose -> ADP + D-fructose 6-phosphate (at 70% of the activity as compared to D-glucose) [Bibi 2018]; ATP + D-galactose -> ADP + D-galactose (at 11% of the activity as compared to D-glucose) [Bibi 2018]; ATP + D-glucose -> ADP + D-glucose 6-phosphate (the enzyme phosphorylates various hexoses with a marked preference for glucose. ATP is the most preferred phosphoryl group donor. No activity with ADP or AMP as phosphoryl group donor) [Bibi 2018]; ATP + D-mannose -> ADP + D-mannose 6-phosphate (at 30% of the activity as compared to D-glucose) [Bibi 2018]

Protein in Pseudomonas putida KT 2240: and isogenic mutant strains, gene glk [del Castillo 2007a]; studied in [del Castillo 2007b]
Natural substrates and products in Pseudomonas putida KT 2240: ATP + D-glucose -> ADP + D-glucose 6-phosphate (the enzyme initiates the intracellular glucose catabolism/metabolism, overview) [del Castillo 2007a]; ATP + D-glucose -> ADP + D-glucose 6-phosphate [del Castillo 2007b]
Substrates and products in Pseudomonas putida KT 2240: ATP + D-glucose -> ADP + D-glucose 6-phosphate [del Castillo 2007a]

Protein in Methylotuvimicrobium alcaliphilum 20Z: MEALZ_0701 (G4T1H4) [Mustakhimov 2017]
Natural substrates and products in Methylotuvimicrobium alcaliphilum 20Z: ATP + D-glucose -> ADP + D-glucose 6-phosphate [Mustakhimov 2017]
Substrates and products in Methylotuvimicrobium alcaliphilum 20Z: ATP + D-glucosamine -> ADP + D-glucosamine 6-phosphate (D-glucose and D-glucosamine with nearly equal activity) [Mustakhimov 2017]; ATP + D-glucose -> ADP + D-glucose 6-phosphate (D-glucose and D-glucosamine with nearly equal activity) [Mustakhimov 2017]; fructose, xylose, galactose, sucrose, lactose, glucose-1-phosphate, glucose-6-phosphate, fructose-1-phosphate or fructose-6-phosphate as a phosphate acceptor. GTP, CTP, UTP, ADP or PPi does not serve as a phosphoryl donor [Mustakhimov 2017]

Protein in Methylomonas methanica 12: A0A3G4RI75 [Reshetnikov 2019]
Substrates and products in Methylomonas methanica 12: ATP + D-glucosamine -> ADP + D-glucosamine 6-phosphate [Reshetnikov 2019]; ATP + D-glucose -> ADP + D-glucose 6-phosphate (no activity with CTP, ADP, PPi or polyP) [Reshetnikov 2019]; GTP + D-glucose -> GDP + D-glucose 6-phosphate (71% compared to the activity with ATP) [Reshetnikov 2019]; UTP + D-glucose -> UDP + D-glucose 6-phosphate (85% compared to the activity with ATP) [Reshetnikov 2019]

Protein in Saccharomyces cerevisiae: GLK1 (P17709) [Laht 2002]
Natural substrates and products in Saccharomyces cerevisiae: ATP + D-glucose -> ADP + D-glucose 6-phosphate [Laht 2002]
KM in Saccharomyces cerevisiae: 0.028 mM for D-glucose [Laht 2002]; 0.05 mM for ATP [Laht 2002]

Protein in Aspergillus niger: glkA (Q92407) [Laht 2002]
Natural substrates and products in Aspergillus niger: ATP + D-glucose -> ADP + D-glucose 6-phosphate [Laht 2002]
KM in Aspergillus niger: 0.063 mM for D-glucose [Laht 2002]

Protein in Yarrowia lipolytica: studied in [Laht 2002]
Natural substrates and products in Yarrowia lipolytica: ATP + D-glucose -> ADP + D-glucose 6-phosphate [Laht 2002]
KM in Yarrowia lipolytica: 0.21 mM for ATP [Laht 2002]

Protein in Priestia megaterium: glk (O31392) [Spไth 1997]
Source tissue in Priestia megaterium: cell culture (glk is a nonessential gene that is constitutively expressed during logarithmic growth and has slightly reduced expression in the stationary phase) [Spไth 1997]

Protein in Staphylococcus aureus: glcK (H6UH58) [Kumar 2014]
Crystal structure in Staphylococcus aureus: homology modeling of structure. Staphylococcus aureus glucokinase exhibits very close homology with Enterococcus faecalis and Clostridium difficle while with other bacteria it show a high degree of variations both in domain and nondomain regions. Glucose interacts with residues V77, N114, S161 and G160 forming a total of eight hydrogen bonds. Glucose docking score is -12.3697 kcal/mol [Kumar 2014]

Protein in Trypanosoma cruzi CL Brener: Q4E4E1 [DAntonio 2015]
Substrates and products in Trypanosoma cruzi CL Brener: ATP + D-glucose -> ADP + D-glucose 6-phosphate [DAntonio 2015]

Protein in Shewanella woodyi ATCC 51908: Swoo_3662 (B1KD89), galK (B1KDE7), galK (B1KRG2) (galK (B1KDE7): cf. EC 2.7.1.2; galK (B1KRG2): cf. EC 2.7.1.6) [Conway 2018]
Substrates and products in Shewanella woodyi ATCC 51908: ATP + D-glucose -> ADP + D-glucose 6-phosphate [Conway 2018]

Protein in Kluyveromyces lactis ATCC 8585: GLK1 (Q6CUZ3) [Zak 2019]
Substrates and products in Kluyveromyces lactis ATCC 8585: ATP + D-glucose -> ADP + D-glucose 6-phosphate (no activity with fructose) [Zak 2019]

Protein in Staphylococcus aureus ATCC 12600: glcK (H6UH58) [Kumar 2014]

References:
[Klein 1986] Klein, D.P.; Charles, A.M. Purification and physical properties of glucokinase from Thiobacillus versutus (A2) (1986), Can. J. Microbiol., 32, 937-941.
[Laht 2002] Laht, S.; Karp, H.; Kotka, P.; Jarviste, A.; Alamae, T. Cloning and characterization of glucokinase from a methylotrophic yeast Hansenula polymorpha: different effects on glucose repression in H. polymorpha and Saccharomyces cerevisiae (2002), Gene, 296, 195-203.
[Lee 2005] Lee, J.M.; Ryu, J.Y.; Kim, H.H.; Choi, S.B.; Tandeau de Marsac, N.; Park, Y.I. Identification of a glucokinase that generates a major glucose phosphorylation activity in the cyanobacterium Synechocystis sp. PCC 6803 (2005), Mol. Cell, 19, 256-261.
[Han 2007] Han, B.; Liu, H.; Hu, X.; Cai, Y.; Zheng, D.; Yuan, Z. Molecular characterization of a glucokinase with broad hexose specificity from Bacillus sphaericus strain C3-41 (2007), Appl. Environ. Microbiol., 73, 3581-3586.
[Rui 2007] Rui, O.; Hahn, M. The Botrytis cinerea hexokinase, Hxk1, but not the glucokinase, Glk1, is required for normal growth and sugar metabolism, and for pathogenicity on fruits (2007), Microbiology, 153, 2791-2802.
[Spไth 1997] Spไth, C.; Kraus, A.; Hillen, W. Contribution of glucose kinase to glucose repression of xylose utilization in Bacillus megaterium (1997), J. Bacteriol., 179, 7603-7605.
[del Castillo 2007a] del Castillo, T.; Ramos, J.L.; Rodriguez-Herva, J.J.; Fuhrer, T.; Sauer, U.; Duque, E. Convergent peripheral pathways catalyze initial glucose catabolism in Pseudomonas putida: genomic and flux analysis (2007), J. Bacteriol., 189, 5142-5152.
[del Castillo 2007b] del Castillo, T.; Ramos, J.L. Simultaneous catabolite repression between glucose and toluene metabolism in Pseudomonas putida is channeled through different signaling pathways (2007), J. Bacteriol., 189, 6602-6610.
[Miyazono 2011] Miyazono, K.; Tabei, N.; Marushima, K.; Ohnishi, Y.; Horinouchi, S.; Tanokura, M. Purification, crystallization and preliminary X-ray analysis of glucokinase from Streptomyces griseus in complex with glucose (2011), Acta Crystallogr. Sect. F, 67, 914-916.
[Miyazono 2012] Miyazono, K.; Tabei, N.; Morita, S.; Ohnishi, Y.; Horinouchi, S.; Tanokura, M. Substrate recognition mechanism and substrate-dependent conformational changes of an ROK family glucokinase from Streptomyces griseus (2012), J. Bacteriol., 194, 607-616.
[Qian 2013] Qian, Z.; Zhao, J.; Bai, X.; Tong, W.; Chen, Z.; Wei, H.; Wang, Q.; Liu, S. Thermal stability of glucokinases in Thermoanaerobacter tengcongensis (2013), BioMed Res. Int., 2013, 646539.
[Kumar 2014] Kumar, P.S.; Kumar, Y.N.; Prasad, U.V.; Yeswanth, S.; Swarupa, V.; Vasu, D.; Venkatesh, K.; Srikanth, L.; Rao, V.K.; Sarma, P.V. Comparative structural and functional analysis of Staphylococcus aureus glucokinase with other bacterial glucokinases (2014), Indian J. Pharm. Sci., 76, 430-436.
[DAntonio 2015] DAntonio, E.L.; Deinema, M.S.; Kearns, S.P.; Frey, T.A.; Tanghe, S.; Perry, K.; Roy, T.A.; Gracz, H.S.; Rodriguez, A.; DAntonio, J. Structure-based approach to the identification of a novel group of selective glucosamine analogue inhibitors of Trypanosoma cruzi glucokinase (2015), Mol. Biochem. Parasitol., 204, 64-76.
[Mustakhimov 2017] Mustakhimov, I.I.; Rozova, O.N.; Solntseva, N.P.; Khmelenina, V.N.; Reshetnikov, A.S.; Trotsenko, Y.A. The properties and potential metabolic role of glucokinase in halotolerant obligate methanotroph Methylomicrobium alcaliphilum 20Z (2017), Antonie van Leeuwenhoek, 110, 375-386 .
[Conway 2018] Conway, L.P.; Liu, F.F.; Li, Q.; Voglmeir, J. The Shewanella woodyi galactokinase pool phosphorylates glucose at the 6-position (2018), Carbohydr. Res., 455, 39-44 .
[Bibi 2018] Bibi, T.; Ali, M.; Rashid, N.; Muhammad, M.A.; Akhtar, M. Enhancement of gene expression in Escherichia coli and characterization of highly stable ATP-dependent glucokinase from Pyrobaculum calidifontis (2018), Extremophiles, 22, 247-257 .
[Zak 2019] Zak, K.M.; Kalilska, M.; Wator, E.; Kuska, K.; Krutyholowa, R.; Dubin, G.; Popowicz, G.M.; Grudnik, P. Crystal structure of Kluyveromyces lactis glucokinase (KlGlk1) (2019), Int. J. Mol. Sci., 20, 4821 .
[Buechner 2019] Buechner, G.S.; Millington, M.E.; Perry, K.; DAntonio, E.L. The crystal structure of glucokinase from Leishmania braziliensis (2019), Mol. Biochem. Parasitol., 227, 47-52 .
[Reshetnikov 2019] Reshetnikov, A.; Solntseva, N.; Rozova, O.; Mustakhimov, I.; Trotsenko, Y.; Khmelenina, V. ATP-and polyphosphate-dependent glucokinases from aerobic methanotrophs (2019), Microorganisms, 7, 52 .